xylose isomerase
KEGG ortholog K01805
Symbol: xylA
EC: 5.3.1.5

[Reactions catalysed]
- alpha-D-Glucose <=> alpha-D-Fructofuranose (R00307)
- alpha-D-Glucose <=> D-Fructose (R00878)
- D-Xylose <=> D-Xylulose (R01432)
- alpha-D-Xylose <=> alpha-D-Xylulofuranose (R12986)

[Pathways]
- Pentose and glucuronate interconversions (map00040)
- Fructose and mannose metabolism (map00051)
- Metabolic pathways (map01100)

[Functional classification]
- Enzymes > 5. Isomerases > 5.3  Intramolecular oxidoreductases > 5.3.1  Interconverting aldoses and ketoses, and related compounds > 5.3.1.5  xylose isomerase

[Genes in model organisms]
- Arabidopsis thaliana (thale cress): AT5G57655
- Escherichia coli K-12 MG1655: xylA
- Bacillus subtilis subsp. subtilis 168: xylA
- Oryza sativa japonica (Japanese rice): 4344231

[Cross-references]
- COG: COG2115
- GO: 0009045

[References]
- Whitlow M et al. A metal-mediated hydride shift mechanism for xylose isomerase based on the 1.6 A Streptomyces rubiginosus structures with xylitol and D-xylose. Proteins 9:153-73 (1991) PMID:2006134
